Biosynthesis of carotenoid in Brevundimonas sp. SD212

Organism: Brevundimonas sp. SD212 (NCBI taxon 1113698)
Biosynthetic class: terpene
Locus: AB181388.1
Annotation: completeness unknown, quality questionable.

Compounds
- carotenoid: C46H90O6, 738.6737 Da; SMILES C[C@H](CCCCC(C)CCC[C@@H](C)CCCC(C)CCC=C(C)C)CCC[C@H](C)CCC[C@H](C)CCCC(C)(C)O[C@@H]1[C@@H]([C@H]([C@@H]([C@H](O1)CO)O)O)O; database ids pubchem:446841

Genes, in cluster order
- BAD99405.1: hypothetical protein
- crtW (BAD99406.1): beta-carotene ketolase
- crtY (BAD99407.1): lycopene beta-cyclase. predicted role: biosynthetic; domains Lycopene_cycl
- crtI (BAD99408.1): phytoene desaturase. predicted role: biosynthetic, additional
- crtB (BAD99409.1): phytoene synthase. predicted role: biosynthetic; domains phytoene_synt
- BAD99410.1: hypothetical protein
- BAD99411.1: hypothetical protein. predicted role: transport
- crtE (BAD99412.1): GGPP synthase. predicted role: biosynthetic, additional
- idi (BAD99413.1): IPP isomerase
- crtZ (BAD99414.1): beta-carotene C3-hydroxylase
- crtG (BAD99415.1): carotenoid C2-hydroxylase
- BAD99416.1: hypothetical protein

References: PMID 16085816